MNXR119907: methionine--tRNA ligase

Reaction: diphosphate (MNXM11) + AMP (MNXM728294) + an L-methionyl-[elongator tRNAMet] (MNXM731227) = ATP (MNXM3) + L-methionine (MNXM738804) + initiator tRNAMet (MNXM88204)
Not balanced or not checked.
Compounds:
- diphosphate (MNXM11; chebi:33019), HO7P2, charge -3, SMILES [H]OP(=O)([O-])OP(=O)([O-])[O-]
- AMP (MNXM728294; chebi:456215), C10H12N5O7P, charge -2, SMILES NC1=NC=NC2=C1N=CN2[C@@H]1O[C@H](COP(=O)([O-])[O-])[C@@H](O)[C@H]1O
- an L-methionyl-[elongator tRNAMet] (MNXM731227; metacycM:Charged-MET-tRNAs), C33H44N12O22P3S*, charge -2, SMILES [*]OP(=O)([O-])OC[C@H]1O[C@@H](N2C=CC(N)=NC2=O)[C@H](O)[C@@H]1OP(=O)([O-])OC[C@H]1O[C@@H](N2C=CC(N)=NC2=O)[C@H](O)[C@@H]1OP(=O)([O-])OC[C@H]1O[C@@H](N2C=NC3=C(N)N=CN=C32)[C@H](OC(=O)[C@@H]([NH3+])CCSC)[C@@H]1O
- ATP (MNXM3; chebi:30616), C10H12N5O13P3, charge -4, SMILES NC1=NC=NC2=C1N=CN2[C@@H]1O[C@H](COP(=O)([O-])OP(=O)([O-])OP(=O)([O-])[O-])[C@@H](O)[C@H]1O
- L-methionine (MNXM738804; chebi:57844), C5H11NO2S, charge 0, SMILES CSCC[C@H]([NH3+])C(=O)[O-]
- initiator tRNAMet (MNXM88204; metacycM:Initiation-tRNAmet), C28H34N11O21P3*, charge -3, SMILES [*]OP(=O)([O-])OC[C@H]1O[C@@H](N2C=CC(N)=NC2=O)[C@H](O)[C@@H]1OP(=O)([O-])OC[C@H]1O[C@@H](N2C=CC(N)=NC2=O)[C@H](O)[C@@H]1OP(=O)([O-])OC[C@H]1O[C@@H](N2C=NC3=C(N)N=CN=C32)[C@H](O)[C@@H]1O
EC numbers: 6.1.1.10 (methionine--tRNA ligase)

The same reaction in each source database:
- MetaCyc RXN-16165: initiator tRNAMet + L-methionine + ATP => an L-methionyl-[initiator tRNAMet] + diphosphate + AMP
